Endolysosome pathway: Extracellular signaling molecules upon binding to cell surface receptors can be engulfed by endocytosis
Role of Endolysosomes in Severe Acute Respiratory Syndrome Coronavirus-2 Infection and Coronavirus Disease 2019 Pathogenesis: Implications for Potential Treatments. Nabab Khan, et al. Front Pharmacol. 2020;11:595888. PMC7723437, F1

The endolysosome pathway: Extracellular signaling molecules upon binding to cell surface receptors can be engulfed by endocytosis. These endocytosed vesicles can mature and differentiate into early endosomes (pH 5.5–6.0), late endosomes (pH 5.5–5.0), lysosomes (pH 5.0–4.5), and endolysosomes (a fusion process of lysosomes and late endosomes). Various marker substances can differentiate early from late endosomes including Rab4 (early endosomes), and Rab5 and Rab7 (late endosomes). Both early and late endosomes regulate recycling processes that return constituent molecules back to plasma membranes. Late endosomes can produce multi-vesicular bodies, which can fuse with lysosomes or can be released from cells in the form of extracellular vesicles (exosomes). Lysosomes regulate the degradation of extracellular materials in endolysosomes produced by fusions with late endosomes. Lysosomes can also fuse with autophagosomes to form autolysosomes; sites where extracellular and intracellular components are degraded. EL, endolysosomes; ER, endoplasmic reticulum; EE, early endosomes; LE, late-endosomes; MVBs, multi-vesicular bodies; AP, autophagosomes; Rab, ras-related protein 4, 5 and 7).
